C1b-C1b:O1a+*-*+S2a:C1y-C1y
KEGG reaction class RC01161 (atom-type changes at the reaction centre, the different atoms and the matched atoms)

Substrate-product pairs:
  S-Adenosyl-L-homocysteine / Adenosine

Reactions:
  S-Adenosyl-L-homocysteine + H2O <=> Adenosine + L-Homocysteine (R00192)

Pathways:
  One carbon pool by folate (rn00670)

Orthologs:
  adenosylhomocysteinase [EC:3.13.2.1] (K01251)
